Reaction: 2 CO2 (MNXM13) + 2 2,5-dihydroxypyridine (MNXM888) = 2 H(+) (MNXM1) + O2 (MNXM735438) + 2 6-hydroxynicotinate (MNXM773)
Mass and charge balanced.
Compounds:
- CO2 (MNXM13; chebi:16526), CO2, charge 0, SMILES O=C=O
- 2,5-dihydroxypyridine (MNXM888; chebi:16364), C5H5NO2, charge 0, SMILES OC1=CC=C(O)N=C1
- H(+) (MNXM1; mnx:PROTON), H, charge 1, SMILES [H+]
- O2 (MNXM735438; chebi:15379), O2, charge 0, SMILES O=O
- 6-hydroxynicotinate (MNXM773; chebi:57664), C6H4NO3, charge -1, SMILES O=C([O-])C1=CC=C(O)N=C1

The same reaction in each source database:
- ModelSEED: O2 + 2 H+ + 2 6-Hydroxynicotinate = 2 CO2 + 2 2,5-Dihydroxypyridine

Names: omega-3 fatty acid desaturase, chloroplast (FAD7) (FADD); (5-hydroxylating); 6-Hydroxynicotinate, hydrogen-donor:oxygen oxidoreductase; R_R00047_c; omega-3 fatty acid desaturase(FAD7) (FADD)
EC numbers: 1.14.99.-
Source identifiers: ModelSEED rxn00037
MetaNetX MNXR134187
